P2X purinoceptor 1 (gene P2RX1, UniProt P51575, HMDBP07859, locus 17p13.3); also called ATP receptor, P2X1, Purinergic receptor

Organism: Homo sapiens
Location: Membrane; Multi-pass membrane protein
General function: Involved in receptor activity
Specific function: Ligand-gated ion channel with relatively high calcium permeability. Binding to ATP mediates synaptic transmission between neurons and from neurons to smooth muscle. Seems to be linked to apoptosis, by increasing the intracellular concentration of calcium in the presence of ATP, leading to programmed cell death
Domains: P2X_receptor (PF00864)

Associated metabolites
Calcium

Gene Ontology
Component: cell part; membrane
Function: transmembrane transporter activity; substrate-specific transmembrane transporter activity; ion transmembrane transporter activity; ion channel activity; binding; nucleoside binding; purine nucleoside binding; adenyl nucleotide binding; receptor activity; transporter activity; signal transducer activity; molecular transducer activity; adenyl ribonucleotide binding; atp binding
Process: transport; ion transport; establishment of localization

References
PMID 15489334, PMID 8834001, PMID 8809107, PMID 9565569, PMID 11809854, PMID 10816552